Pathway figure: Small-molecule inhibitors of Wnt signaling pathway: towards novel anticancer therapeutics
Paper: Small-molecule inhibitors of Wnt signaling pathway: towards novel anticancer therapeutics. Shilong Zheng, et al. Future Med Chem. 2015 Dec;7(18):2485-2505. PMC5810846, Figure 1.
Possible Homo sapiens genes, matched automatically to the figure's text: CHKA, DVL1, DVL2, APC, DVL3, AXIN2, CTNNB1, OPN1LW, WNT3, FZD2, FZD10, WNT2, GSK3A, AXIN1, FZD8, FZD9, EP300, WNT7A, GSK3B, LRP6, WNT9A, WNT9B, WNT10A, WNT2B, WNT3A, WNT6, FZD5, WNT5B, WNT8A, WNT8B, FZD4, WNT7B, FZD3, FZD1, WNT1, FZD6, FZD7, WNT5A, WNT11, LEF1, WNT16, WNT4, WNT10B

Caption: Figure 1. . Diagram of the canonical Wnt/β-catenin signaling pathway. .
